Phenylpropionate degradation

Organism: multiple species (generic pathway)
Source: PANTHER Pathway P02767

Phenylpropionate degradation is the breakdown of phenylpropionate to acetyl-CoA which is utilized for energy production.
Website=www.biocyc.org/Ecoli/Pathways/
Reference: Voet and Voet (textbook) Biochemistry

Steps (the source gives no order; links and order are inferred where one step's product is used by another):

Step 1: State transition
3-phenylpropionate + O2 + NADH -> cis-3-(carboxyethyl)-3,5-cyclohexadiene-1,2-diol + NAD
Enzyme or catalyst: 3-Phenylpropionate dioxygenase
Followed by: step 3, step 2

Step 2: State transition
cis-3-(carboxyethyl)-3,5-cyclohexadiene-1,2-diol + NAD -> 3-phenylpropionate + O2 + NADH
Enzyme or catalyst: 3-Phenylpropionate dioxygenase
Followed by: step 1

Step 3: State transition
cis-3-(carboxyethyl)-3,5-cyclohexadiene-1,2-diol + NAD -> NADH + 3-(2,3-dihydroxyphenyl) propionate
Enzyme or catalyst: 3-Phenylproprionate-2,3-dihydrodiol dehydrogenase
Followed by: step 5

Step 4: State transition
O2 + NADH + 3-(3-hydroxyphenyl) propionate -> H2O + 3-(2,3-dihydroxyphenyl) propionate + NAD
Enzyme or catalyst: 3-(3-Hydroxyphenyl)propionate 2-hydroxylase
Followed by: step 5

Step 5: State transition
O2 + 3-(2,3-dihydroxyphenyl) propionate -> 2-hydroxy-6-keto-nonadienedicarboxylate
Enzyme or catalyst: 3-(2,3-Dihydroxyphenyl) propionate dioxygenase
Followed by: step 6

Step 6: State transition
H2O + 2-hydroxy-6-keto-nonadienedicarboxylate -> 2-oxopent-4-enoate + succinate
Enzyme or catalyst: 2-Hydroxy-6-ketonona-2,4-dienedioate hydrolase
Followed by: step 7

Step 7: State transition
2-oxopent-4-enoate + H2O -> 4-hydroxy-2-ketovalerate
Enzyme or catalyst: 2-Keto-4-pentenoate hydratase
Followed by: step 8

Step 8: State transition
4-hydroxy-2-ketovalerate -> acetaldehyde + pyruvate
Enzyme or catalyst: 4-Hydroxy-2-ketovalerate aldolase
Where:
  4-Hydroxy-2-ketovalerate aldolase: family of Escherichia coli K-12 mhpE; Mycobacterium tuberculosis H37Rv mhpE, hsaF; Streptomyces coelicolor A3(2) SCP1.301
Followed by: step 9

Step 9: State transition
acetaldehyde + CoA + NAD -> NADH + acetyl-CoA
Enzyme or catalyst: Acetaldehyde dehydrogenase